# MIG2 regulon

Organism: Saccharomyces cerevisiae S288C
Source: Gene Ontology annotations (SGD)

Repressed targets (1):
- ENA1 (S000002447), Na(+)/Li(+)-exporting P-type ATPase ENA1: target of negative regulation of transcription by RNA polymerase II, genetic interaction, PMID 9858577; target of negative regulation of transcription by RNA polymerase II, mutant phenotype, PMID 9858577

Regulator gene: S000003177, Mig2p
